Relations of Homo sapiens RBM43 in Comparative Toxicogenomics Database, through Pathway Commons
This database curates links between chemicals and genes. Its gene-to-gene pairs are inferred by rule, often only because both genes are linked to the same chemical, so the cited papers may not show a direct effect.

RBM43 has its expression controlled by NOG [PMID 27188386].
RBM43 has its state changed by AQP7 [PMID 11972053, 32406909]; AQP9 [PMID 11972053, 19341753, 32406909]; AS3MT [PMID 28537708, 32406909]; CTSL [PMID 23968587, 32406909]; GSTO1 [PMID 16930657, 32406909]; PNP [PMID 12928150, 19248796, 32406909]; SLCO1B1 [PMID 16479312, 32406909].
RBM43 is affected by N(alpha)-methyl-L-tryptophan [PMID 31054353]; all-trans-retinoic acid [PMID 21934132]; aristolochic acid A [PMID 33212167]; arsenite(3-) [PMID 32406909]; benzo[a]pyrene [PMID 27901495]; bisphenol A [PMID 31601247]; butanal [PMID 26079696]; cadmium dichloride [PMID 21457566]; dorsomorphin [PMID 27188386]; doxorubicin [PMID 29803840]; ethyl methanesulfonate [PMID 23649840]; formaldehyde [PMID 23649840]; methyl methanesulfonate [PMID 23649840]; methylmercury chloride [PMID 28001369]; panobinostat [PMID 26272509, 27188386]; phenylmercury acetate [PMID 26272509, 27188386]; trichostatin A [PMID 24935251]; urethane [PMID 28818685]; valproic acid [PMID 23179753, 26272509, 27188386, 28001369, 29154799]; vorinostat [PMID 26272509, 27188386].
RBM43 is in a complex with G3BP1.